General function prediction only
Bacteria and Archaea, COG database 2024

Orthologous groups:
- WbbJ: O-acetyltransferase, isoleucine patch superfamily, LacA/YvoF/WbbJ family (COG0110)
- YafJ: Predicted glutamine amidotransferase YafJ (COG0121)
- YqjQ: Short-chain dehydrogenase (COG0300)
- YHI9: Predicted epimerase YddE/YHI9, PhzF superfamily (COG0384)
- YfeH: Predicted Na+-dependent transporter YfeH (COG0385)
- YpfH: Palmitoyl-CoA esterase (COG0400)
- YheT: Predicted hydrolase of the alpha/beta-hydrolase fold (COG0429)
- TPR: Tetratricopeptide (TPR) repeat (COG0457)
- GloB: Glyoxylase or a related metal-dependent hydrolase, beta-lactamase superfamily II (COG0491)
- YejR: Zinc metallochaperone YeiR/ZagA and related GTPases, G3E family (COG0523)
- YurZ: Uncharacterized conserved protein YurZ, alkylhydroperoxidase/carboxymuconolactone decarboxylase family (COG0599)
- PqqL: Predicted Zn-dependent peptidase, M16 family (COG0612)
- YfcE: Mn2+-dependent phosphodiesterase, calcineurin family (COG0622)
- PerM: Predicted PurR-regulated permease PerM (COG0628)
- AAA: Predicted kinase, contains AAA domain (COG0645)
- PaaY: Carbonic anhydrase or acetyltransferase, isoleucine patch superfamily (COG0663)
- MviM: Predicted dehydrogenase (COG0673)
- YfdV: Predicted permease, AEC (auxin efflux carrier) family (COG0679)
- YbjT: Uncharacterized conserved protein YbjT, contains NAD(P)-binding and DUF2867 domains (COG0702)
- MMP0363: MoxR-like ATPase, includes components of a predicted archaeal secretion system (COG0714)
- YkgJ: Uncharacterized protein YkgJ, contains CxxCxxCC motif (COG0727)
- YocR: Na+-dependent transporter, SNF family (COG0733)
- Sel1: Sel1-like repeat, TPR-related (COG0790)
- PtaN: BioD-like N-terminal domain of phosphotransacetylase (COG0857)
- TM1601: Radical SAM superfamily enzyme with C-terminal helix-hairpin-helix motif (COG1031)
- YgiQ: Radical SAM superfamily enzyme YgiQ, UPF0313 family (COG1032)
- MMPL: Predicted exporter protein, RND superfamily (COG1033)
- ComFC: DNA utilization protein ComFC/GntX, contains phosphoribosyltransferase domain (COG1040)
- YdhJ: HD superfamily phosphohydrolase (COG1078)
- Nog1: GTP-binding protein, GTP1/Obg family (COG1084)
- YfcH: NAD dependent epimerase/dehydratase family enzyme (COG1090)
- YabR: Predicted RNA-binding protein, contains ribosomal protein S1 (RPS1) domain (COG1098)
- Predicted metal-dependent hydrolase, TIM-barrel fold (COG1099)
- Gem1: GTPase SAR1 family domain (COG1100)
- PhnK: ABC-type uncharacterized transport system, ATPase component (COG1101)
- ATPase/GTPase, AAA15 family (COG1106)
- MinD superfamily P-loop ATPase, contains an inserted ferredoxin domain (COG1149)
- Metal-dependent hydrolase, beta-lactamase superfamily II (COG1237)
- YhcC: Radical SAM superfamily enzyme (COG1242)
- MTH1000: Predicted small methyltransferase MTH1000, UPF0146 family (COG1255)
- YfcC: Predicted membrane transporter YfcC, affects glyoxylate shunt (COG1288)
- AaeB: Aromatic carboxylic acid efflux pump AaeB or related transporter, AaeB/MdtO/YccS family (COG1289)
- OPT: Predicted oligopeptide transporter, OPT family (COG1297)
- Predicted glycosyl hydrolase, alpha amylase family (COG1306)
- PflX: Radical SAM superfamily enzyme PflX (COG1313)
- Uncharacterized archaeal Zn-finger protein (COG1326)
- YyaL: Uncharacterized conserved protein YyaL, SSP411 family, contains thoiredoxin and six-hairpin glycosidase-like domains (COG1331)
- FlaG: Uncharacterized conserved protein, FlaG/YvyC family (COG1334)
- Predicted DNA-binding protein, UPF0251 family (COG1342)
- Mho1: Predicted class III extradiol dioxygenase, MEMO1 family (COG1355)
- MJ0795: S-layer protein MJ0795, predicted component of type IV pili-like system (COG1361)
- Predicted ATPase, PP-loop superfamily (COG1365)
- AAA_14: Predicted ATPase, AAA+ superfamily (COG1373)
- YqxK: PHP family phosphoesterase with a Zn ribbon (COG1379)
- YohJ: Putative effector of murein hydrolase LrgA, UPF0299 family (COG1380)
- Metallophosphoesterase superfamily enzyme (COG1407)
- Uncharacterized conserved protein related to proFAR isomerase (HisA) (COG1411)
- HEAT: HEAT repeat (COG1413)
- LabA: NYN domain, predicted PIN-related RNAse, tRNA/rRNA maturation (COG1432)
- YgjP: UTP pyrophosphatase, metal-dependent hydrolase family (COG1451)
- Predicted oxidoreductase of the aldo/keto reductase family (COG1453)
- AbgB: Metal-dependent amidase/aminoacylase/carboxypeptidase (COG1473)
- Predicted ATPase, AAA+ superfamily (COG1483)
- Predicted nucleic acid-binding OB-fold protein (COG1491)
- Predicted RNA-binding protein (COG1532)
- Uncharacterized OB-fold protein, contains Zn-ribbon domain (COG1545)
- Uncharacterized MnhB-related membrane protein, DUF4040 domain (COG1563)
- MidA: SAM-dependent methyltransferase, MidA family (COG1565)
- Predicted nucleic acid-binding protein, contains PIN domain (COG1569)
- CARDB: Uncharacterized protein, contains cell adhesion related (CARDB) domains (COG1572)
- YtcJ: Predicted amidohydrolase YtcJ (COG1574)
- DR0291: Predicted nucleic acid-binding protein DR0291, contains C4-type Zn-ribbon domain (COG1579)
- ATP-utilizing enzyme, PP-loop superfamily (COG1606)
- YqeY: Uncharacterized conserved protein YqeY, may have tRNA amino acid amidase activity (COG1610)
- MJ0835: Uncharacterized conserved protein MJ0835, predicted component of type IV pili-like system, DUF1515 family (COG1627)
- Endonuclease V homolog, UPF0215 family (COG1628)
- Uncharacterized Zn-finger containing protein, UPF0148 family (COG1645)
- Mut7-C: Uncharacterized conserved protein, contains PIN-related Mut7-C RNAse domain (COG1656)
- AF0104: Predicted DNA-binding protein with PD1-like DNA-binding motif, PPC/DUF296 domain (COG1661)
- AF1967: Predicted nucleotidyltransferase AF1967 (COG1665)
- MJ0435: Predicted nucleotidyltransferase MJ0435 (COG1669)
- arAAA: Predicted ATPase, archaeal AAA+ ATPase superfamily (COG1672)
- Predicted RNA-binding protein, contains PUA-like EVE domain (COG1673)
- AF1543: Class II terpene cyclase family protein AF1543 (COG1689)
- AF1403: Uncharacterized protein, contains ACT and PBP-like DUF5612 domains, MJ1458 family (COG1707)
- MJ0604: Predicted nucleotidyltransferase, MJ0604 family (COG1708)
- MJ1475: Predicted DNA-binding protein MJ1475, contains C-terminal HTH domain (COG1710)
- Predicted hydrocarbon binding protein, contains 4VR domain (COG1719)
- MMP0362: Uncharacterized membrane-anchored protein with extracellular vWFA and Ig-like domains, component of a predicted archaeal secretion system (COG1721)
- YcfA: Predicted RNA binding protein YcfA, dsRBD-like fold, HicA-like mRNA interferase family (COG1724)
- Php: Predicted metal-dependent hydrolase, phosphotriesterase family (COG1735)
- YIH1: Putative translation regulator, IMPACT (imprinted ancient) protein family (COG1739)
- YhaK: Redox-sensitive bicupin YhaK, pirin superfamily (COG1741)
- YnfA: Uncharacterized inner membrane protein YnfA, drug/metabolite transporter superfamily (COG1742)
- Predicted archaeal serine protease, S18 family (COG1750)
- RssA: Predicted acylesterase/phospholipase RssA, containd patatin domain (COG1752)
- YhfA: Uncharacterized OsmC-related protein/domain (COG1765)
- DR1119: Predicted phosphohydrolase, DR1119 family, metallophosphatase superfamily (COG1768)
- Zpr1: C4-type Zn-finger protein (COG1779)
- TctA family transporter (COG1784)
- Predicted transglutaminase-like protease, UPF0252 family (COG1800)
- YecE: Sugar isomerase-related protein YecE, UPF0759/DUF72 family (COG1801)
- Predicted glycosyltransferase DUF354 family (COG1817)
- Predicted metal-dependent hydrolase, urease superfamily (COG1831)
- YccU: Predicted CoA-binding protein (COG1832)
- Uri superfamily endonuclease (COG1833)
- Cytidylyltransferase family enzyme (COG1836)
- YlqC: Predicted RNA-binding protein YlqC, contains KH domain, UPF0109 family (COG1837)
- Jag: Predicted RNA-binding protein Jag (SpoIIIJ-associated), conains KH and R3H domains (COG1847)
- Predicted redox protein with CxxCxxC motif, DUF116 family (COG1852)
- Uncharacterized conserved protein, radical SAM superfamily (COG1856)
- YlmC: Sporulation protein YlmC, YlmC/YmxH family, contains PRC-barrel domain (COG1873)
- YlaK: Predicted ribonuclease YlaK, contains NYN-type RNase and PhoH-family ATPase domains (COG1875)
- YbhB: Uncharacterized protein, putative kinase inhibitor, PEBP/RKIP/YbhB/UPF0098 family (COG1881)
- Predicted GntP-related membrane permease AF0261, DUF401 family (COG1906)
- QdoI: Cupin domain protein related to quercetin dioxygenase (COG1917)
- Predicted phosphoribosyltransferase (COG1926)
- Predicted RNA binding protein with dsRBD fold, UPF0201 family (COG1931)
- Predicted ATP-dependent carboligase, ATP-grasp superfamily (COG1938)
- YuiD: Acid phosphatase family membrane protein YuiD (COG1963)
- YkuK: Predicted RNase H-related nuclease YkuK, DUF458 family (COG1978)
- YbcI: Membrane-bound metal-dependent hydrolase YbcI, DUF457 family (COG1988)
- Uncharacterized Fe-S cluster-containing protein (COG2000)
- ASCH: ASCH domain, putative RNA-binding protein, DUF365 family (COG2028)
- Predicted peroxiredoxin, DsrE/DsrF-like family (COG2044)
- Proteasome assembly chaperone (PAC2) family protein (COG2047)
- Uncharacterized conserved protein, contains ACT domain (COG2061)
- YrpB: NAD(P)H-dependent flavin oxidoreductase YrpB, nitropropane dioxygenase family (COG2070)
- AMMECR1: Predicted RNA modification protein, AMMECR1 domain (COG2078)
- YhiN: Predicted flavoprotein YhiN (COG2081)
- Predicted dinucleotide-binding enzyme (COG2085)
- Uncharacterized Fe-S cluster-containing enzyme, radical SAM superfamily (COG2100)
- MTH1: Predicted RNA methylase MTH1, SPOUT superfamily (COG2106)
- PDCD5: DNA-binding TFAR19-related protein, PDSD5 family (COG2118)
- Gdt1: Putative Ca2+/H+ antiporter, TMEM165/GDT1 family (COG2119)
- Predicted phosphoesterase, related to the Icc protein (COG2129)
- Selenophosphate synthetase-related protein (COG2144)
- Predicted regulator of amino acid metabolism, contains ACT domain (COG2150)
- ElaA: Predicted N-acyltransferase, GNAT family (COG2153)
- Uncharacterized conserved protein, contains a Zn-finger-like domain (COG2158)
- Uncharacterized protein with cyclophilin fold, contains DUF369 domain (COG2164)
- Aminoglycoside phosphotransferase family enzyme (COG2187)
- Predicted carbamoyl transferase, NodU family (COG2192)
- Predicted hydrolase, metallo-beta-lactamase superfamily (COG2248)
- MdaB: Putative NADPH-quinone reductase (modulator of drug activity B) (COG2249)
- Predicted nuclease, RecB family (COG2251)
- YeaQ: Uncharacterized membrane protein YeaQ/YmgE, transglycosylase-associated protein family (COG2261)
- Predicted RNA methylase (COG2263)
- YqiK: Flotillin family membrane protein YqiK, contains Band7/PHB/SPFH domain (COG2268)
- BtlA: MFS-type transporter involved in bile tolerance, Atg22 family (COG2270)
- YfbK: Secreted protein containing bacterial Ig-like domain and vWFA domain (COG2304)
- Circularly permuted ATP-grasp protein (COG2308)
- TM2: Uncharacterized membrane protein YozV, TM2 domain, contains pTyr (COG2314)
- Predicted hydrolase, HD superfamily (COG2316)
- WD40: WD40 repeat (COG2319)
- GrpB: GrpB domain, predicted nucleotidyltransferase, UPF0157 family (COG2320)
- YpfJ: Predicted metalloprotease (COG2321)
- Predicted nucleic acid-binding protein, contains Zn-ribbon domain (COG2331)
- YceI: Polyisoprenoid-binding periplasmic protein YceI (COG2353)
- Imp: TRAP-type uncharacterized transport system, periplasmic component (COG2358)
- YczE: Membrane protein possibly involved in the transport of sulfur-containing compounds (COG2364)
- YfaS: Uncharacterized conserved protein YfaS, alpha-2-macroglobulin family (COG2373)
- Predicted extracellular nuclease (COG2374)
- NurA2: NurA-like predicted nuclease, RNAse H fold (COG2380)
- YidJ: Predicted acetyltransferase, GNAT superfamily (COG2388)
- YedE: Uncharacterized membrane protein YedE/YeeE, contains two sulfur transport domains (COG2391)
- MK0520: ABC-type ATPase fused to a predicted acetyltransferase domain (COG2401)
- Predicted nucleic acid-binding protein, contains PIN domain (COG2405)
- YdfJ: Predicted lipid transporter YdfJ, MMPL/SSD domain, RND superfamily (COG2409)
- Predicted nuclease (RNAse H fold) (COG2410)
- ASCH: Predicted RNA-binding protein, contains PUA-like ASCH domain (COG2411)
- Predicted nucleotidyltransferase (COG2413)
- Possible nuclease of RNase H fold, RuvC/YqgF family (COG2433)
- Predicted butyrate kinase, DUF1464 family (COG2441)
- YutE: Uncharacterized HEPN domain protein YutE, UPF0331/DUF86 family (COG2445)
- Predicted nuclease, contains PIN domain (COG2454)
- Uncharacterized conserved protein AF0170, contains SAB, hemerythrin HHE, and PAS domains (COG2461)
- FAD-dependent dehydrogenase (COG2509)
- Predicted transcriptional regulator, contains CW (cell wall-binding) repeats and an HTH domain (COG2512)
- Biotin synthase-related protein, radical SAM superfamily (COG2516)
- Predicted RNA-binding protein, contains C-terminal EMAP domain (COG2517)
- Predicted kinase related to galactokinase and mevalonate kinase (COG2605)
- Atu1564: Predicted ATPase, AAA+ superfamily (COG2607)
- SpmA: Spore maturation protein SpmA (function unknown) (COG2715)
- YeaH: Uncharacterized conserved protein YeaH/YhbH, required for sporulation, DUF444 family (COG2718)
- YbbA: Predicted hydrolase of the alpha/beta superfamily (COG2819)
- PhnA: Uncharacterized Zn-ribbon-containing protein (COG2824)
- Predicted DNA-binding protein, potential antitoxin AbrB/MazE fold (COG2880)
- Yip1: GTPase-interacting Yip1 domain (COG2881)
- Predicted antitoxin, contains HTH domain (COG2886)
- Predicted RNA-binding protein involved in translation, contains  Zn-ribbon domain, DUF1610 family (COG2888)
- Ppro0129: Predicted flavin-containing amine oxidase (COG2907)
- YwnB: Putative NADH-flavin reductase (COG2910)
- Predicted acyl esterase (COG2936)
- Alpha/beta superfamily hydrolase (COG2945)
- EVE: Predicted RNA-binding protein, contains EVE domain (COG2947)
- CYTH: CYTH domain, found in class IV adenylate cyclase and various triphosphatases (COG2954)
- HrgA: Uncharacterized conserved protein, HrgA family, contains HARE-HTH domain (COG2958)
- HemX: Proteobacterial HemX domain, involved in 2-ketogluconate production (unrelated to B. subtilis HemX, COG0755, no evidence of involvement in heme biosynthesis) (COG2959)
- RarD: Membrane protein RarD, contains two EamA domains, drug/metabolite transporter family (COG2962)
- YggE: Oxidative stress-related protein YggE, contains kinase-interacting SIMPL domain (COG2968)
- YcgN: Uncharacterized cysteine cluster protein YcgN, CxxCxxCC family (COG2983)
- ABC-type uncharacterized transport system, periplasmic component (COG2984)
- YbjL: Uncharacterized membrane protein YbjL, putative transporter (COG2985)
- Bax: Uncharacterized FlgJ-related protein (COG2992)
- CvfB: Predicted RNA-binding protein YitL, contains S1 domains, virulence factor B family (COG2996)
- YuxK: Predicted thiol-disulfide oxidoreductase YuxK, DCC family (COG3011)
- PhuW: Putative heme-binding protein PhuW, contains EreA/ChaN-like domain (COG3016)
- YafD: Uncharacterized conserved protein YafD, endonuclease/exonuclease/phosphatase (EEP) superfamily (COG3021)
- FxsA: FxsA protein affecting phage T7 exclusion by the F plasmid, UPF0716 family (COG3030)
- Hlx: Putative hemolysin (COG3042)
- Predicted ATPase of the ABC class (COG3044)
- Uncharacterized conserved protein related to deoxyribodipyrimidine photolyase (COG3046)
- YtfJ: Predicted transcriptional regulator YtfJ (COG3054)
- YifE: Uncharacterized RNA-binding protein YifE, UPF0438 family (COG3085)
- SprT: Predicted Zn-dependent metalloprotease, SprT family (COG3091)
- YecM: Uncharacterized conserved protein YecM, predicted metalloenzyme (COG3102)
- YgiM: Uncharacterized conserved protein YgiM, contains N-terminal SH3 domain, DUF1202 family (COG3103)
- YdeI: Predicted periplasmic protein with OB-fold, involved in stress response, YdeI/OmdA family (COG3111)
- PiuC: Predicted 2-oxoglutarate- and Fe(II)-dependent dioxygenase YbiX (COG3128)
- Putative amidoligase,GNAT N-acyltransferase family (COG3146)
- YcfP: Predicted esterase YcpF, UPF0227 family (COG3150)
- YhbS: Predicted N-acetyltransferase YhbS (COG3153)
- YcbJ: Predicted  kinase, aminoglycoside phosphotransferase (APT) family (COG3173)
- Alr0228: GNAT family N-acetyltransferase domain (COG3176)
- AmgK: N-acetylmuramate/N-acetylglucosamine kinase, aminoglycoside/choline kinase (APH/ChoK) family (COG3178)
- AbrB: Uncharacterized membrane protein AbrB, regulator of aidB expression (COG3180)
- CbrC: Colicin E2 tolerance protein CbrC, UPF0167 family (COG3196)
- YjiK: Uncharacterized Ca-binding beta-propeller protein YjiK (COG3204)
- RhsA: Uncharacterized conserved protein RhsA, contains RHS repeats (COG3209)
- PhoX: Secreted phosphatase, PhoX family (COG3211)
- ABC-type uncharacterized transport system, auxiliary component (COG3218)
- PsiE: Phosphate starvation-inducible membrane PsiE (function unknown) (COG3223)
- Antibiotic biosynthesis monooxygenase (ABM) superfamily enzyme (COG3224)
- Predicted deacetylase (COG3233)
- Uncharacterized CbiM-related membrane protein (COG3235)
- YjbJ: Uncharacterized ProP-interacting protein YjbJ, UPF0337 family (COG3237)
- HdeD: Acid resistance membrane protein HdeD, DUF308 family (COG3247)
- Predicted RNA-binding protein, contains TRAM domain (COG3269)
- Uncharacterized protein, contains PhoU and TrkA_C domains (COG3273)
- Metal-dependent phosphatase/phosphodiesterase, HD supefamily (COG3294)
- Tic20a: Uncharacterized Tic20-related protein, DUF4870 domain (COG3296)
- YdhL: Predicted Fe-S protein YdhL, DUF1289 family (COG3313)
- YqfO: PII-like insert in the global regulator YqfO, YbgI/NIF3 family (COG3323)
- VOC: Lactoylglutathione lyase-related enzyme, vicinal oxygen chelate (VOC) family (COG3324)
- YotM: Penicillin-binding protein-related factor A, putative recombinase (COG3331)
- Tango2: Uncharacterized stress-responsive protein, TANGO2 (Transport and Golgi organisation 2) family, contains NRDE motif (COG3332)
- TctA family transporter (COG3333)
- Rnh1: Ribonuclease HI-related protein, contains viroplasmin and RNaseH domains (COG3341)
- Uncharacterized conserved protein, Ntn-hydrolase superfamily (COG3342)
- Uncharacterized protein, contains NAD-binding domain and a Fe-S cluster (COG3349)
- YprB: Uncharacterized conserved protein YprB, contains RNaseH-like and TPR domains (COG3359)
- Flavin-binding protein dodecin (COG3360)
- Predicted  nucleic acid-binding protein, contains Zn-ribbon domain (COG3364)
- Uncharacterized conserved protein, NAD-dependent epimerase/dehydratase family (COG3367)
- Predicted permease (COG3368)
- Uncharacterized conserved protein AF1964, DsrE/DsrF-like family (COG3370)
- Predicted nuclease of restriction endonuclease-like (RecB) superfamily, implicated in nucleotide excision repair (COG3372)
- Predicted acetyltransferase, GNAT superfamily (COG3375)
- Predicted phosphohydrolase or phosphomutase, AlkP superfamily (COG3379)
- Predicted NAD/FAD-dependent oxidoreductase (COG3380)
- B3/B4: B3/B4 domain (DNA/RNA-binding domain of Phe-tRNA-synthetase) (COG3382)
- YncE: DNA-binding beta-propeller fold protein YncE (COG3391)
- Predicted acetyltransferase, GNAT family (COG3393)
- Predicted carbohydrate-binding protein, contains CBM5 and CBM33 domains (COG3397)
- FN3: Fibronectin type 3 domain (COG3401)
- DmsR: Predicted transcriptional regulator, contains HTH domain (COG3413)
- Predicted enzyme of the cupin superfamily (COG3450)
- Predicted phosphohydrolase, protein tyrosine phosphatase (PTP) superfamily, DUF442 family (COG3453)
- YagU: Membrane protein YagU involved in acid resistance, DUF1440 family (COG3477)
- YpzJ: Predicted nucleic-acid-binding protein, contains Zn-ribbon domain (COG3478)
- Uncharacterized conserved protein with two CxxC motifs, DUF1111 family (COG3488)
- IrpA2: Imelysin-like iron-regulated protein IrpA, duplicated M75 peptidase-like domain (COG3489)
- Integral membrane N-acetyltransferase, HGSNAT/DUF1624 family (COG3503)
- Predicted selenoprotein, Rdx family (COG3526)
- Predicted nucleic-acid-binding protein, contains Zn-ribbon domain (COG3529)
- GBBH: Putative dioxygenase with GBBH-like_N/DUF971 domain (COG3536)
- YcgL: Predicted nucleotidyltransferase YcgL (COG3541)
- CFF1: Predicted sugar epimerase, cupin superfamily (COG3542)
- YdeN: Predicted esterase of the alpha/beta hydrolase fold (COG3545)
- Spiral beta-roll protein, possibly glycolipid-binding (COG3554)
- FRM2: FRM2-like oxidoreductase, nitroreductase family (COG3560)
- Predicted dioxygenase of extradiol dioxygenase family (COG3565)
- ElsH: Metal-dependent hydrolase, endonuclease/exonuclease/phosphatase family (COG3568)
- Predicted hydrolase of the alpha/beta-hydrolase fold (COG3571)
- Predicted oxidoreductase (COG3573)
- Predicted nucleotidyltransferase (COG3575)
- Predicted flavin-nucleotide-binding protein, pyridoxine 5'-phosphate oxidase superfamily (COG3576)
- Predicted aspartyl protease (COG3577)
- Predicted nucleotide-binding protein, sugar kinase/HSP70/actin superfamily (COG3580)
- Predicted nucleotide-binding protein, sugar kinase/HSP70/actin superfamily (COG3581)
- YabE: Putative cell wall-binding protein/resuscitation-promoting factor YabE, contains G5 and DUF348 domains (COG3583)
- Uncharacterized protein domain, C-terminal to COG1479 DNAse/DNA nickase (COG3586)
- YeeP: Predicted GTPase (COG3596)
- Lactoylglutathione lyase-related enzyme, vicinal oxygen chelate (VOC) family (COG3607)
- Predicted deacylase (COG3608)
- Predicted metal-dependent hydrolase, TIM-barrel fold (COG3618)
- PATA: Patatin-like phospholipase/acyl hydrolase, includes sporulation protein CotR (COG3621)
- YesE: Ketosteroid isomerase-related protein (COG3631)
- YjdF: Uncharacterized  riboswitch-regulated membrane protein YjdF (COG3647)
- ABC-type uncharacterized transport system, periplasmic component (COG3683)
- Predicted metal-dependent hydrolase (COG3687)
- ABC-type uncharacterized transport system, permease component (COG3694)
- GsiB: General stress protein YciG, contains tandem KGG domains (COG3729)
- Steroid 5-alpha reductase family enzyme (COG3752)
- ProX: Predicted aminoacyl-tRNA deacylase, YbaK-like aminoacyl-tRNA editing domain (COG3760)
- TPM domain-containing protein (COG3762)
- Predicted transcriptional regulator (COG3800)
- Predicted nucleic acid-binding protein, contains Zn-finger domain (COG3809)
- Predicted stress response protein, DUF1285 family (COG3816)
- Predicted N-acetyltransferase, GNAT superfamily (COG3818)
- Type 1 glutamine amidotransferase (GATase1)-like domain (COG3828)
- Predicted metal-dependent peptidase (COG3864)
- Glyoxalase superfamily enzyme, possible 3-demethylubiquinone-9 3-methyltransferase (COG3865)
- Extracellular solute-binding protein, contains Ig-fold domain (COG3889)
- Predicted ATPase (COG3899)
- Predicted ATPase (COG3903)
- Membrane-associated enzyme, PAP2 (acid phosphatase) superfamily (COG3907)
- Predicted ATPase (COG3910)
- Predicted ATPase (COG3911)
- Predicted ATP-dependent carboligase, ATP-grasp superfamily (COG3919)
- Regulator of flavohemoglobin expression, contains QEGLA motif (COG3930)
- Hemerythrin domain (COG3945)
- Predicted ATP-binding protein involved in virulence (COG3950)
- LABN: Uncharacterized N-terminal domain of lipid-A-disaccharide synthase (COG3952)
- YabN: Uncharacterized conserved protein YabN, contains tetrapyrrole methylase and MazG-like pyrophosphatase domain (COG3956)
- Predicted amidohydrolase (COG3964)
- YbdN: Predicted phosphoadenosine phosphosulfate sulfurtransferase, contains C-terminal DUF3440 domain (COG3969)
- Fumarylacetoacetate (FAA) hydrolase family protein (COG3970)
- Predicted metalloprotease, contains C-terminal PDZ domain (COG3975)
- Uncharacterized conserved protein, contains FMN-binding domain (COG3976)
- Predicted acetyltransferase (COG3981)
- Predicted methyltransferase MtxX, methanogen marker protein 4 (COG4002)
- Predicted dehydrogenase related to H2-forming N5,N10-methylenetetrahydromethanopterin dehydrogenase (COG4007)
- AF0413: Uncharacterized protein, DUF1786 family, actin-like ATPase superfamily (COG4012)
- Predicted dinucleotide-utilizing enzyme of the ThiF/HesA family (COG4015)
- MK0078: Predicted ATPase/kinase of ASKHA (acetate and sugar kinases, HSC70, actin) superfamily (COG4020)
- MTH423: Predicted component of archaeal type IV pili-like system, DUF2101 family (COG4025)
- Uncharacterized conserved protein, contains TOPRIM domain, potential nuclease (COG4026)
- Predicted P-loop ATPase/GTPase (COG4028)
- Predicted phosphohydrolase, HAD superfamily (COG4030)
- ASCH: ASC-1 homology (ASCH) domain, predicted RNA-binding domain (COG4043)
- Uncharacterized conserved protein, contains archaeal-type C2H2 Zn-finger (COG4049)
- Uncharacterized conserved protein related to methyl-CoM reductase subunit C, methanogenesis marker protein 7 (COG4052)
- Predicted nucleic acid-binding protein, contains Zn-ribbon domain (COG4068)
- MJ1412: Cyclophilin family protein MJ1412, methanogenesis marker protein 3 (COG4070)
- Gamma-glutamyl ligase family protein MJ1361 (COG4071)
- Predicted RNA methylase (COG4076)
- Soluble P-type ATPase (COG4087)
- Predicted peptidase (COG4099)
- RmlC: Uncharacterized conserved protein, RmlC-like cupin domain (COG4101)
- YmaB: Predicted phosphoesterase YmaB, NUDIX family (COG4112)
- YjbK: Predicted triphosphatase or cyclase YjbK, contains CYTH domain (COG4116)
- ABC-type uncharacterized transport system, permease component (COG4120)
- Predicted restriction endonuclease, Mrr-cat superfamily (COG4127)
- Zot: Zona occludens toxin, predicted ATPase (COG4128)
- YgaE: Predicted membrane transporter YgaE, aromatic acid exporter family (COG4129)
- ABC-type uncharacterized transport system, permease component (COG4132)
- YnjB: ABC-type uncharacterized transport system YnjBCD, periplasmic component (COG4134)
- YnjC: ABC-type uncharacterized transport system YnjBCD, permease component (COG4135)
- YnjD: ABC-type uncharacterized transport system YnjBCD, ATPase component (COG4136)
- YpjD: ABC-type uncharacterized transport system, permease component (COG4137)
- YidK: Uncharacterized membrane permease YidK, sodium:solute symporter family (COG4146)
- YhaQ: ABC-type uncharacterized transport system, ATPase component (COG4152)
- Predicted ABC-type sugar transport system, permease component (COG4158)
- YddA: ABC-type uncharacterized transport system, permease and ATPase components (COG4178)
- Zeta: Predicted ABC-type ATPase or kinase, zeta toxin family (COG4185)
- Uncharacterized conserved protein MJ1445, calcineurin-like phosphoesterase superfamily (COG4186)
- Predicted dienelactone hydrolase (COG4188)
- HicB: Predicted nuclease of the RNAse H fold, HicB family (COG4226)
- Tda10: Pantothenate kinase-related protein Tda10 (topoisomerase I damage affected protein) (COG4240)
- Vitamin K epoxide reductase (VKOR) family protein, predicted involvement in disulfide bond formation (COG4243)
- YegI: Uncharacterized conserved protein YegI with protein kinase and helix-hairpin-helix DNA-binding domains (COG4248)
- Uncharacterized conserved protein, contains caspase domain (COG4249)
- Uncharacterized peptidoglycan binding protein, contains LysM and FecR  domains (COG4254)
- Predicted exporter (COG4258)
- Predicted acyltransferase, LPLAT superfamily (COG4261)
- Predicted spermidine synthase with an N-terminal membrane domain (COG4262)
- DoxX: Membrane protein DoxX, possibly involved in oxidative stress resistance (COG4270)
- Predicted nucleotide-binding protein containing TIR -like domain (COG4271)
- SRPBCC: Ligand-binding SRPBCC domain (COG4276)
- Predicted DNA modification or repair protein, contains radical SAM and helix-hairpin-helix domains (COG4277)
- DfsB: Uncharacterized conserved protein DfsB/IRC4, DUF1706 (PF08020) domain (COG4283)
- Uncharacterized protein, conains N-terminal GATase1-like BPL-N domain (COG4285)
- PqaA: PhoPQ-activated pathogenicity-related protein (COG4287)
- Predicted RNA repair component, a phosphatase of H2Macro superfamily, DUF2263 family (COG4295)
- Predicted acyltransferase, DUF1624 domain (COG4299)
- Uncharacterized protein, contains predicted SAM-dependent methyltransferase domain (COG4301)
- SirA-like two-layered alpha/beta sandwich domain, DUF2249 family (COG4309)
- Uncharacterized conserved protein, cotains an aminopeptidase-like domain (COG4310)
- Predicted dithiol-disulfide oxidoreductase, DUF899 family (COG4312)
- Predicted DNA-binding protein, contains ribbon-helix-helix (RHH) domain (COG4321)
- Predicted aminopeptidase (COG4324)
- Predicted nuclease (RNAse H fold) (COG4328)
- Predicted metal-dependent phosphohydrolase, HD superfamily (COG4339)
- Predicted dioxygenase, 2-oxoglutarate and Fe-dependent (2OG-Fe) dioxygenase superfamily (COG4340)
- Predicted HD phosphohydrolase (COG4341)
- PF1044: Predicted DNA binding protein, Pae2254/DUF2258 family (COG4345)
- Acetyltransferase superfamily protein, DUF1122 family (COG4353)
- YhfC: Predicted metal-dependent membrane protease YhfC, DUF2324 family (COG4377)
- YhfF: Predicted RNA-binding protein YhfF, contains PUA-like ASCH domain (COG4405)
- Predicted protease, Abi (CAAX) family (COG4449)
- Uncharacterized copper-binding protein, cupredoxin-like subfamily (COG4454)
- CoiA: Competence protein CoiA, contains predicted nuclease domain (COG4469)
- PheB: ACT domain-containing protein, UPF0735 family (COG4492)
- YerC: Predicted DNA-binding transcriptional regulator YerC, contains ArsR-like HTH domain (COG4496)
- YdhS: Uncharacterized NAD(P)/FAD-binding protein YdhS (COG4529)
- Predicted protein tyrosine phosphatase (COG4551)
- Eis: Predicted acetyltransferase (COG4552)
- ABC-type uncharacterized transport system, ATPase component (COG4586)
- ABC-type uncharacterized transport system, permease component (COG4587)
- YnbB: Predicted CDP-diglyceride synthetase/phosphatidate cytidylyltransferase (COG4589)
- ABC-type uncharacterized transport system, permease component (COG4590)
- Predicted SAM-depedendent methyltransferase (COG4627)
- Cupredoxin-like domain (COG4633)
- Predicted nuclease, contains PIN domain, potential toxin-antitoxin system component (COG4634)
- Uma2: Endonuclease, Uma2 family (restriction endonuclease fold) (COG4636)
- Predicted ATPase (COG4637)
- Predicted kinase (COG4639)
- Uncharacterized conserved protein, contains MORN repeats (COG4642)
- OpgC: Predicted acyltransferase, DUF1624 domain (COG4645)
- TadX: Uncharacterized conserved protein, contains TadX/Tad_C domain (COG4655)
- TRAP-type uncharacterized transport system, fused permease components (COG4666)
- ABC-type uncharacterized transport system, ATPase component (COG4674)
- YaeQ: Uncharacterized conserved protein YaeQ, putative virulence regulator (COG4681)
- Predicted DNA-binding protein with an HTH domain (COG4710)
- Predicted metalloprotease (COG4740)
- PMT: Predicted membrane-bound mannosyltransferase, involved in protein glycosylation (COG4745)
- ACTx2: ACT domain-containing protein (COG4747)
- Extracellular substrate-binding protein (COG4754)
- Predicted cation transporter, DUF1646 domain (COG4756)
- Predicted alpha/beta hydrolase (COG4757)
- Uncharacterized conserved protein, contains thioredoxin-like domain (COG4759)
- BI-1_like: Bax inhibitor-1-like(BI-1-like)/BC_2152 family protein, possible role in calcium leak (COG4760)
- SLT: Predicted transglycosylase, contains SLT domain (COG4764)
- Esterase/lipase superfamily enzyme (COG4782)
- Putative Zn-dependent protease (COG4784)
- Predicted regulatory domain of a methyltransferase (COG4797)
- Predicted methyltransferase (COG4798)
- Predicted acyltransferase, contains DUF342 domain (COG4801)
- YhcG: Predicted nuclease of restriction endonuclease-like (RecB) superfamily,  DUF1016 family (COG4804)
- Uncharacterized conserved protein, contains SIS (Sugar ISomerase) phosphosugar binding domain (COG4821)
- MT1736: Uncharacterized conserved protein, contains thiamine pyrophosphokinase N- and C- domains (COG4825)
- Predicted transporter (COG4827)
- YtpQ: YtpQ protein involved in methylglyoxal resistance, DUF1444/UPF0354 family (COG4848)
- Predicted nucleotidyltransferase (COG4849)
- CamS: Uncharacterized conserved protein involved in sex pheromone biosynthesis (COG4851)
- N-Acyltransferase, similar to phosphatidylglycerol lysyltransferase (COG4866)
- FN0238: Amidinotransferase superfamily enzyme, FN0238 family (COG4874)
- Secreted protein containing C-terminal beta-propeller domain distantly related to WD-40 repeats (COG4880)
- Predicted aminopeptidase, Iap family (COG4882)
- YfeS: Conserved protein YfeS involved in borate resistance, contains WGR domain (COG4884)
- Predicted helicase (COG4889)
- Predicted heme/steroid binding protein (COG4892)
- Predicted metallopeptidase (COG4900)
- MJ0754: Ferritin-like protein MJ0754, DUF2202 family (COG4902)
- Uncharacterized conserved protein, contains a NRPS condensation (elongation) domain (COG4908)
- Predicted nucleotidyltransferase (COG4914)
- YqkB: Predicted Fe-S cluster biosynthesis protein YqkB (COG4918)
- Predicted SnoaL-like aldol condensation-catalyzing enzyme (COG4922)
- Predicted nuclease (RNAse H fold) (COG4923)
- Cyclophilin-like family protein (COG4925)
- Isopenicillin-N-acyltransferase-related hydrolase or acyltransferase, C45 autoprotease family, Ntn-hydrolase superfamily (COG4927)
- Predicted P-loop ATPase, KAP-like (COG4928)
- Predicted ATPase (COG4938)
- Esterase/lipase superfamily enzyme (COG4947)
- Uncharacterized conserved protein YacL, contains PIN and TRAM domains (COG4956)
- Predicted methyltransferase, contains TPR repeat (COG4976)
- GvpP: Gas vesicle protein YhaH (COG4980)
- YdhF: Predicted oxidoreductase YdhF (COG4989)
- YvpB: Predicted cysteine peptidase, C39 family (COG4990)
- Predicted phosphatase (COG4996)
- Predicted house-cleaning noncanonical NTP pyrophosphatase, all-alpha NTP-PPase (MazG) superfamily (COG4997)
- TM0948: Uncharacterized conserved protein TM0948, MoaA-related, radical SAM superfamily (COG5014)
- Pyridoxamine 5'-phosphate oxidase (PNPOx-like) family protein (COG5015)
- ZMS1: Zn-finger-containing protein (COG5048)
- UBP14: Uncharacterized Zn-finger protein, UBP-type (COG5207)
- GTPBP1: GTPase (COG5258)
- Uncharacterized protein, contains GH25 family domain (COG5266)
- BRCT domain type II (COG5275)
- YdaL: Predicted metal-dependent carbohydrate esterase YdaL, contains NodB-like catalytic (CE4) domain (COG5298)
- Uncharacterized membrane protein PF0508, contains N-terminal glycosyltransferase domain of PMT family (COG5305)
- MJ1470: Uncharacterized conserved protein MJ1470, contains DUF2341 domain, predicted component of type IV pili-like system (COG5306)
- Guanine-nucleotide exchange factor YEL1, contains Sec7 domain (COG5307)
- Predicted acyl-ACP reductase (COG5322)
- IalB: Invasion protein IalB, involved in pathogenesis (COG5342)
- Predicted protein tyrosine phosphatase (COG5350)
- Uncharacterized conserved protein, heparinase superfamily (COG5360)
- Predicted nucleic acid-binding protein, contains PIN domain (COG5378)
- Predicted nucleotidyltransferase superfamily protein (COG5397)
- Uncharacterized protein STM3548, contains class I glutamine amidotransferase domain (COG5426)
- Predicted nucleic acid-binding protein, contains SWIM-type Zn-finger domain (COG5431)
- STAS: STAS domain (COG5439)
- YbjN: Uncharacterized conserved protein YbjN, helps stabilize unstable proteins (COG5465)
- Microcystin degradation protein MlrC, contains DUF1485 domain (COG5476)
- YjdB: Uncharacterized conserved protein YjdB, contains Ig-like domain (COG5492)
- Uncharacterized protein, contains PD-(D/E)XK nuclease domain (COG5493)
- Predicted oxidoreductase, contains short-chain dehydrogenase (SDR) and DUF2520 domains (COG5495)
- FlK: Fluoroacetyl-CoA thioesterase (FlK)-like esterase (COG5496)
- YjaZ: Predicted Zn-dependent protease YjaZ, DUF2268 family (COG5504)
- Predicted  nucleic acid-binding protein, contains Zn-ribbon domain (includes truncated derivatives) (COG5512)
- Uncharacterized conserved protein containing a Zn-ribbon-like motif, possibly RNA-binding (COG5516)
- Predicted ATPase domain of Cch-like helicases, DUF927 family (COG5519)
- Lysozyme family protein (COG5526)
- YfdQ: Conserved protein YfdQ, affects toxicity of methyl methanesulfonate, YfdQ/DUF2303 family (COG5532)
- Predicted metal-dependent enzyme of the double-stranded beta helix superfamily (COG5553)
- Predicted nucleic acid-binding protein, contains PIN domain (COG5573)
- Hemerythrin domain-containing protein (COG5592)
- Predicted  nucleic acid-binding protein, contains Zn-ribbon domain (COG5595)
- Predicted sugar hydrolase, contains GT1 and HAD domains (COG5610)
- Predicted nucleic-acid-binding protein, contains PIN domain (COG5611)
- PTPS: Predicted membrane glycosyltransferase TK1552, contains 6-pyruvoyl-tetrahydropterin synthase (PTPS)-related domain (COG5617)
- CrtC: Predicted lipocalin, contains AttH/CrtC domain (COG5621)
- Predicted acetyltransferase (COG5628)
- Polyferredoxin, FmdE/FwdE family (COG5643)
- YqfW: Uncharacterized conserved protein YqfW, HAD superfamily (COG5663)
- YjcM2: Predicted amidase domain (COG5877)
